Organism: Homo sapiens

Subunits
Forkhead box protein O3 (FOXO3, UniProt O43524). Transcriptional activator which triggers apoptosis in the absence of survival factors, including neuronal cell death upon oxidative stress. Recognizes and binds to the DNA sequence 5'-[AG]TAAA[TC]A-3'. Participates in post-transcriptional regulation of MYC: following phosphorylation by MAPKAPK5, promotes induction of miR-34b and miR-34c expression, 2 post-transcriptional regulators of MYC that bind to the 3'UTR of MYC transcript and prevent its translation.
Cellular tumor antigen p53 (TP53, UniProt P04637). Acts as a tumor suppressor in many tumor types; induces growth arrest or apoptosis depending on the physiological circumstances and cell type. Involved in cell cycle regulation as a trans-activator that acts to negatively regulate cell division by controlling a set of genes required for this process. One of the activated genes is an inhibitor of cyclin-dependent kinases. Apoptosis induction seems to be mediated either by stimulation of BAX and FAS antigen expression, or by repression of Bcl-2 expression. In cooperation with mitochondrial PPIF is involved in activating oxidative stress-induced necrosis; the function is largely independent of transcription. Induces the transcription of long intergenic non-coding RNA p21 (lincRNA-p21) and lincRNA-Mkln1. LincRNA-p21 participates in TP53-dependent transcriptional repression leading to apoptosis and seem to have to effect on cell-cycle regulation. Implicated in Notch signaling cross-over. Prevents CDK7 kinase activity when associated to CAK complex in response to DNA damage, thus stopping cell cycle progression. Isoform 2 enhances the transactivation activity of isoform 1 from some but not all TP53-inducible promoters. Isoform 4 suppresses transactivation activity and impairs growth suppression mediated by isoform 1. Isoform 7 inhibits isoform 1-mediated apoptosis. Regulates the circadian clock by repressing CLOCK-ARNTL/BMAL1-mediated transcriptional activation of PER2 (PubMed:24051492).

Enzyme or complex: FOXO3-TP53 complex, oxidative stress stimulated